Organism: Homo sapiens (Human)

Member: Di-N-acetylchitobiase, gene CTBS, UniProt Q01459, EC 3.2.1.-
  N,N'-diacetylchitobiose + H2O => 2 N-acetyl-D-glucosamine [RHEA:30671] PMID:1527079
  alpha-di-N-acetylchitobiose + H2O => N-acetyl-beta-D-glucosamine + N-acetyl-alpha-D-glucosamine [RHEA:85211] PMID:16794344
  alpha-tri-N-acetylchitotriose + H2O => beta-di-N-acetylchitobiose + N-acetyl-alpha-D-glucosamine [RHEA:85207] PMID:16794344
  alpha-tetra-N-acetylchitotetraose + H2O => beta-tri-N-acetylchitotriose + N-acetyl-alpha-D-glucosamine [RHEA:85203] PMID:16794344
  alpha-penta-N-acetylchitopentaose + H2O => beta-tetra-N-acetylchitotetraose + N-acetyl-alpha-D-glucosamine [RHEA:85199] PMID:16794344
  alpha-hexa-N-acetylchitohexaose + H2O => beta-penta-N-acetylchitopentaose + N-acetyl-alpha-D-glucosamine [RHEA:85195] PMID:16794344
  alpha-D-Man-(1->3)-[alpha-D-Man-(1->6)]-beta-D-Man-(1->4)-beta-D-GlcNAc-(1->4)-D-GlcNAc + H2O => alpha-D-Man-(1->3)-[alpha-D-Man-(1->6)]-beta-D-Man-(1->4)-D-GlcNAc + N-acetyl-D-glucosamine [RHEA:84983] PMID:16115860
  Location: Lysosome
  Function: Reducing-end exoglycosidase involved in glycan degradation (PubMed:1527079, PubMed:16115860). Hydrolyzes N,N'-diacetylchitobiose (GlnNAc2) and higher chitin-oligosaccharides (GlcNAc(n)) to monomeric GlcNAc acting on reducing-end residues (PubMed:1527079, PubMed:16115860, PubMed:16794344). During N-linked glycoprotein degradation, it cleaves single GlcNAc molecules uniquely from the reducing end of N,N'-diacetylchitobiose units linking oligosaccharides to proteins, and therefore it functions after cleavage of the Asn-GlcNAc bond and asparagine removal by glycosylasparaginase (By similarity).
  Evidence for the pathway: experimental (PMID:16794344)

Pathway: chitin degradation (glycan degradation) in Homo sapiens (Human).
